Organism: Blochmanniella pennsylvanica (strain BPEN)

Sub-pathway: 5-amino-6-(D-ribitylamino)uracil from GTP
Step 1 of 4: GTP cyclohydrolase-2, gene ribA (BPEN_437), UniProt Q492N9, EC 3.5.4.25
  GTP + 4 H2O = 2,5-diamino-6-hydroxy-4-(5-phosphoribosylamino)-pyrimidine + formate + 2 phosphate + 3 H(+) [RHEA:23704]
  Cofactors: Zn(2+)
  Evidence for the pathway: by sequence model

Sub-pathway: riboflavin from 2-hydroxy-3-oxobutyl phosphate and 5-amino-6-(D-ribitylamino)uracil
Step 1 of 2: 6,7-dimethyl-8-ribityllumazine synthase, gene ribH (BPEN_241), UniProt Q494E6, EC 2.5.1.78
  (2S)-2-hydroxy-3-oxobutyl phosphate + 5-amino-6-(D-ribitylamino)uracil = 6,7-dimethyl-8-(1-D-ribityl)lumazine + phosphate + 2 H2O + H(+) [RHEA:26152]
  Evidence for the pathway: by sequence model

Pathway: riboflavin biosynthesis (cofactor biosynthesis) in Blochmanniella pennsylvanica (strain BPEN).
